Anthocyanin biosynthetic pathway
Comparative Transcriptome Analysis of Genes Involved in Anthocyanin Biosynthesis in Red and Green Walnut (Juglans regia L.). Yongzhou Li, et al. Molecules. 2018 Jan;23(1):25. PMC5943948, Figure 6

Anthocyanin biosynthetic pathway. Abbreviations: PAL, phenylalanine ammonia lyase; C4H, cinnamate-4-hydroxylase; 4CL, 4-coumaroyl-coA synthase; CHS, chalcone synthase; CHI, chalcone isomerase; F3′H, flavonoid-3′-hydroxylase; F3′5′H, flavonoid-3′5′-hydroxylase; F3H, flavanone-3-hydroxylase; DFR, dihydroflavonol 4-reductase; ANS, anthocyanidin synthase; UFGT, flavonoid-3-O-glucosyltransferase; GST, glutathione S-transferase; MATE, toxic compound extrusion; MRP, multidrug resistance-associated protein.

Text mining of the figure suggests these Homo sapiens genes: GSTM2, GSTM3, GSTT2B, GSTO1, GSTM1, WLS, GSTA1, GSTM4, GSTA5, GSTM5, GSTA2, GSTK1, GSTA4, GSTZ1, GSTA3, GSTO2, GSTT2, GSTP1, LYST
